A human signalling or metabolic network element (an asterisk marks a variant)

## Definition
X -> SRC -> GRB2 -> SOS -> RAS -> RAF -> MEK -> ERK -> ELK1

## Steps
Step 1: X activates SRC.
Step 2: SRC activates GRB2.
Step 3: GRB2 activates SOS (SOS1, SOS2).
Step 4: SOS activates RAS (HRAS, KRAS, NRAS).
Step 5: RAS activates RAF (ARAF, BRAF, RAF1).
Step 6: RAF activates MEK (MAP2K1, MAP2K2).
Step 7: MEK activates ERK (MAPK1, MAPK3).
Step 8: ERK activates ELK1.

## Perturbants
- K21854 (X)  X; HBV protein X

## Genes
- SRC; SRC proto-oncogene, non-receptor tyrosine kinase (GeneID 6714)
- GRB2; growth factor receptor bound protein 2 (GeneID 2885)
- SOS1; SOS Ras/Rac guanine nucleotide exchange factor 1 (GeneID 6654)
- SOS2; SOS Ras/Rho guanine nucleotide exchange factor 2 (GeneID 6655)
- HRAS; HRas proto-oncogene, GTPase (GeneID 3265)
- KRAS; KRAS proto-oncogene, GTPase (GeneID 3845)
- NRAS; NRAS proto-oncogene, GTPase (GeneID 4893)
- ARAF; A-Raf proto-oncogene, serine/threonine kinase (GeneID 369)
- BRAF; B-Raf proto-oncogene, serine/threonine kinase (GeneID 673)
- RAF1; Raf-1 proto-oncogene, serine/threonine kinase (GeneID 5894)
- MAP2K1; mitogen-activated protein kinase kinase 1 (GeneID 5604)
- MAP2K2; mitogen-activated protein kinase kinase 2 (GeneID 5605)
- MAPK1; mitogen-activated protein kinase 1 (GeneID 5594)
- MAPK3; mitogen-activated protein kinase 3 (GeneID 5595)
- ELK1; ETS transcription factor ELK1 (GeneID 2002)

The network described above: HBV HBx to RAS-ERK signaling pathway
KEGG network element N00540, Homo sapiens
Type: Pathogen

## Network maps
- Hepatocellular carcinoma (nt06263)
- Hepatitis B virus (HBV) (nt06162)

## Pathways
- Hepatitis B (hsa05161)

## Diseases
- Hepatocellular carcinoma (H00048)

## References
- Zhang X et al. Effects of hepatitis B virus X protein on the development of liver cancer. J Lab Clin Med 147:58-66 (2006) doi:10.1016/j.lab.2005.10.003
- Klein NP and Schneider RJ. Activation of Src family kinases by hepatitis B virus HBx protein and coupled signaling to Ras. Mol Cell Biol 17:6427-36 (1997) PMID:9343405
- Panteva M et al. Hepatitis viruses and the MAPK pathway: is this a survival strategy? Virus Res 92:131-40 (2003) doi:10.1016/S0168-1702(02)00356-8
